A KEGG ortholog group

## Functional classification
  KEGG Orthology (KO) > Not Included in Pathway or Brite > Unclassified: signaling and cellular processes > Signaling proteins

This ortholog is RAP1 GTPase activating protein 2.
KEGG ortholog K17708
Symbol: RAP1GAP2

## Genes in model organisms
  Homo sapiens (human): RAP1GAP2
  Mus musculus (house mouse): Rap1gap2
  Danio rerio (zebrafish): rap1gap2b, rap1gap2a

## Cross-references
  GO: 0005096

## References
  Schultess J et al. Rap1GAP2 is a new GTPase-activating protein of Rap1 expressed in human platelets. Blood 105:3185-92 (2005) doi:10.1182/blood-2004-09-3605
